RINT1 (Homo sapiens): relations recorded in Comparative Toxicogenomics Database

RINT1 is affected by Arsenic [PMID 25304211]; Lactic Acid [PMID 30851411]; all-trans-retinoic acid [PMID 23724009, 33167477]; benzo[a]pyrene [PMID 27901495]; cyclosporin A [PMID 25562108]; dicrotophos [PMID 28302478]; hydrogen peroxide [PMID 20044591]; methyl methanesulfonate [PMID 23649840]; ozone [PMID 35430440]; quercetin [PMID 21632981]; sunitinib [PMID 31533062]; tunicamycin [PMID 22378314].